Enzyme: trypanothione-disulfide reductase
EC 1.8.1.12
Class: Oxidoreductases > Acting on a sulfur group of donors > With NAD+ or NADP+ as acceptor
Systematic name: trypanothione:NADP+ oxidoreductase
Also called: trypanothione reductase; NADPH2:trypanothione oxidoreductase

## Reaction
- trypanothione + NADP+ = trypanothione disulfide + NADPH + H+

## Reactions in KEGG
- Bis(glutathionyl)spermine + NADP+ <=> Bis(glutathionyl)spermine disulfide + NADPH + H+ (R08356)
- Homotrypanothione + NADP+ <=> Homotrypanothione disulfide + NADPH + H+ (R08357)
- Trypanothione + NADP+ <=> Trypanothione disulfide + NADPH + H+ (R03821)

## Substrates
- trypanothione; NADP+

## Products
- trypanothione disulfide; NADPH; H+

## Pathways
- Glutathione metabolism (map00480)
- Metabolic pathways (map01100)

## Comment
- Trypanothione disulfide is the oxidized form of N1,N8-bis(glutathionyl)-spermidine from the insect-parasitic trypanosomatid Crithidia fasciculata. The enzyme from Crithidia fasciculata is a flavoprotein (FAD), whose activity is dependent on a redox-active cystine at the active centre. (cf. EC 1.8.1.7, glutathione-disulfide reductase)

## Orthologs
- trypanothione-disulfide reductase (TRYR, K04283)

## History
- EC 1.8.1.12 created 1989 as EC 1.6.4.8, transferred 2002 to EC 1.8.1.12

## References
- Shames SL et al. Purification and characterization of trypanothione reductase from Crithidia fasciculata, a newly discovered member of the family of disulfide-containing flavoprotein reductases. Biochemistry 25:3519-26 (1986) PMID:3718941
- Marsh IR and Bradley M. Substrate specificity of trypanothione reductase. Eur J Biochem 243:690-4 (1997) PMID:9057833
- Cunningham ML and Fairlamb AH. Trypanothione reductase from Leishmania donovani. Purification, characterisation and inhibition by trivalent antimonials. Eur J Biochem 230:460-8 (1995) PMID:7607216
